Comparing Transcriptomes Reveals Key Metabolic Mechanisms in Superior Growth Performance Nile Tilapia (Oreochromis niloticus)
Comparing Transcriptomes Reveals Key Metabolic Mechanisms in Superior Growth Performance Nile Tilapia (Oreochromis niloticus). Binglin Chen, et al. Front Genet. 2022;13:879570. PMC9322659, F8

Key factors of the “cholesterol biosynthesis and metabolism pathway” in superior growth performance Nile tilapia. Red boxes mark upregulated genes, and blue boxes mark downregulated genes. Genes encoding key enzymes involved in synthesis of bile acids from cholesterol (cyp8b1, cyp46a1) were downregulated, and genes encoding key enzymes involved in synthesis of steroid hormones from cholesterol (hsd17b12, akr1d1, ugt) were upregulated.

Candidate Homo sapiens genes, from OCR of the figure and alias matching: ACAT2, EBP, CYP2R1, IDI1, DHCR7, HSD17B12, CYP8B1, AKR1D1, CYP46A1
